TRANSPORT, PEROXISOMAL in Cricetulus griseus
Subsystem of iCHOv1, a genome-scale metabolic model of Cricetulus griseus. It holds 108 reactions and 1 gene.

- Acetoacetate [cytosol] <-> Acetoacetate [peroxisome/glyoxysome]. Acetoacetate transport via diffusion, glyoxysome, no gene assigned.
- Acetaldehyde [peroxisome/glyoxysome] <-> Acetaldehyde [cytosol]. Acetaldehyde transport via diffusion, glyoxysome, no gene assigned.
- ADP [cytosol] <-> ADP [peroxisome/glyoxysome]. ADP transporter, peroxisomal, no gene assigned.
- Adrenyl coenzyme A [cytosol] <-> Adrenyl coenzyme A [peroxisome/glyoxysome]. Fatty acid intracellular transport, no gene assigned.
- Acyl-dihydroxyacetone phosphate [cytosol] <-> Acyl-dihydroxyacetone phosphate [peroxisome/glyoxysome]. Intracellular transport (peroxisome), no gene assigned.
- 1-alkyldihydroxyacetone phosphate [cytosol] <-> 1-alkyldihydroxyacetone phosphate [peroxisome/glyoxysome]. Alkyl glycerol phosphate transport, no gene assigned.
- Arachidyl coenzyme A [cytosol] <-> Arachidyl coenzyme A [peroxisome/glyoxysome]. Fatty acid intracellular transport, no gene assigned.
- C20:4-CoA [cytosol] <-> C20:4-CoA [peroxisome/glyoxysome]. Fatty acid intracellular transport, no gene assigned.
- AMP [cytosol] <-> AMP [peroxisome/glyoxysome]. AMP transporter, peroxisome, no gene assigned.
- 2-Oxoglutarate [cytosol] <-> 2-Oxoglutarate [peroxisome/glyoxysome]. AKG transporter  peroxisome, no gene assigned.
- 2-Oxoglutarate [cytosol] + Isocitrate [peroxisome/glyoxysome] <-> 2-Oxoglutarate [peroxisome/glyoxysome] + Isocitrate [cytosol]. Active transport, no gene assigned.
- 2-Oxoglutarate [cytosol] + Isocitrate [mitochondria] <-> 2-Oxoglutarate [mitochondria] + Isocitrate [cytosol]. Dicarboxylate/tricarboxylate carrier (akg:icit), mitochondrial, no gene assigned.
- D-Aspartate [peroxisome/glyoxysome] <-> D-Aspartate [cytosol]. D-aspartate transport, peroxisomal, no gene assigned.
- ATP [cytosol] <-> ATP [peroxisome/glyoxysome]. ATP transporter, peroxisomal, no gene assigned.
- Cervonyl coenzyme A [cytosol] <-> Cervonyl coenzyme A [peroxisome/glyoxysome]. Fatty acid intracellular transport, no gene assigned.
- Clupanodonyl CoA [cytosol] <-> Clupanodonyl CoA [peroxisome/glyoxysome]. Fatty acid intracellular transport, no gene assigned.
- CO2 [cytosol] <-> CO2 [peroxisome/glyoxysome]. CO2 peroxisomal transport, no gene assigned.
- CoA [cytosol] <-> CoA [peroxisome/glyoxysome]. Coenzyme A transport, peroxisomal, no gene assigned.
- Docosa-4,7,10,13,16-pentaenoyl coenzyme A [cytosol] <-> Docosa-4,7,10,13,16-pentaenoyl coenzyme A [peroxisome/glyoxysome]. Fatty acid intracellular transport, no gene assigned.
- 3alpha,7alpha-Dihydroxy-5beta-cholestanate [mitochondria] <-> 3alpha,7alpha-Dihydroxy-5beta-cholestanate [peroxisome/glyoxysome]. Lipid, flip-flop intracellular transport, no gene assigned.
- Chenodeoxyglycocholate [peroxisome/glyoxysome] <-> Chenodeoxyglycocholate [cytosol]. Bile acid intracellular transport, no gene assigned.
- Ethanol [cytosol] <-> Ethanol [peroxisome/glyoxysome]. Ethanol transport via diffusion, glyoxysome, no gene assigned.
- FADH2 [cytosol] <-> FADH2 [peroxisome/glyoxysome]. FADH2 transport, glyoxysome, no gene assigned.
- FAD [cytosol] <-> FAD [peroxisome/glyoxysome]. FAD transport by free diffusion, glyoxysome, no gene assigned.
- Farnesyl diphosphate [peroxisome/glyoxysome] <-> Farnesyl diphosphate [cytosol]. Lipid, flip-flop intracellular transport, no gene assigned.
- Farnesyl diphosphate [peroxisome/glyoxysome] <-> Farnesyl diphosphate [endoplasmic reticulum]. Lipid, flip-flop intracellular transport, no gene assigned.
- Formyl-CoA(4-) [peroxisome/glyoxysome] <-> Formyl-CoA(4-) [cytosol]. Formyl coa transport, no gene assigned.
- Glycocholate [peroxisome/glyoxysome] <-> Glycocholate [cytosol]. Bile acid intracellular transport, no gene assigned.
- Hydrogen peroxide [cytosol] <-> Hydrogen peroxide [peroxisome/glyoxysome]. Hydrogen peroxide transport via diffusion, glyoxysome, no gene assigned.
- H2O [cytosol] <-> H2O [peroxisome/glyoxysome]. H2O transport  peroxisomal, no gene assigned.
- Trans-Hexadec-2-enoyl-CoA [cytosol] <-> Trans-Hexadec-2-enoyl-CoA [peroxisome/glyoxysome]. Hdd2coa intracellular transport, no gene assigned.
- Hexacosanoyl CoA n C260CoA [cytosol] <-> Hexacosanoyl CoA n C260CoA [peroxisome/glyoxysome]. Fatty acid intracellular transport, no gene assigned.
- Glyoxylate [cytosol] <-> Glyoxylate [peroxisome/glyoxysome]. Glyoxylate transport  peroxisomal, no gene assigned.
- Glycerol 3-phosphate [peroxisome/glyoxysome] <-> Glycerol 3-phosphate [cytosol]. Glycerol phopshate free diffusion, no gene assigned.
- Hypoxanthine [cytosol] -> Hypoxanthine [peroxisome/glyoxysome]. Hypoxanthine diffusion in peroxisome, no gene assigned.
- Hydroxymethylglutaryl CoA [cytosol] <-> Hydroxymethylglutaryl CoA [peroxisome/glyoxysome]. Hydroxymethylglutaryl-CoA reversible peroxisomal transport, no gene assigned.
- H+ [cytosol] <-> H+ [peroxisome/glyoxysome]. H transporter, peroxisome, no gene assigned.
- Glycolate [cytosol] -> Glycolate [peroxisome/glyoxysome]. Glycolate transport, glyoxysome, no gene assigned.
- Hydroxypyruvate [cytosol] <-> Hydroxypyruvate [peroxisome/glyoxysome]. Hydroxypyruate transport, peroxisomal, no gene assigned.
- Isopentenyl diphosphate [peroxisome/glyoxysome] <-> Isopentenyl diphosphate [cytosol]. Isopentenyl diphosphate transport (peroxisome), no gene assigned.
- Lignocericyl coenzyme A [cytosol] <-> Lignocericyl coenzyme A [peroxisome/glyoxysome]. Fatty acid intracellular transport, no gene assigned.
- L-Lactate [peroxisome/glyoxysome] -> L-Lactate [cytosol]. Lactate transport, no gene assigned.
- H+ [peroxisome/glyoxysome] + L-Lactate [peroxisome/glyoxysome] <-> H+ [cytosol] + L-Lactate [cytosol]. Major Facilitator(MFS) TCDB:2.A.1.13.1, no gene assigned.
- Gamma-linolenoyl-CoA [peroxisome/glyoxysome] <-> Gamma-linolenoyl-CoA [cytosol]. Lnlncgcoa peroxisomal transport, no gene assigned.
- L-Lysine [cytosol] -> L-Lysine [peroxisome/glyoxysome]. L-lysine transport, peroxisomal (irreversible), no gene assigned.
- Glycine [cytosol] <-> Glycine [peroxisome/glyoxysome]. Glycine passive transport to peroxisome, no gene assigned.
- L-Malate [peroxisome/glyoxysome] <-> L-Malate [cytosol]. Transport reaction for malate, no gene assigned.
- NADH [cytosol] <-> NADH [peroxisome/glyoxysome]. NADH transporter, peroxisome, no gene assigned.
- NADPH [cytosol] -> NADPH [peroxisome/glyoxysome]. NADPH transport, glyoxysome, no gene assigned.
- Sodium [cytosol] <-> Sodium [peroxisome/glyoxysome]. Sodium transport via diffusion (perioxisome), no gene assigned.
- NADP+ [peroxisome/glyoxysome] -> NADP+ [cytosol]. NADP transport, glyoxysome, no gene assigned.
- NAD+ [peroxisome/glyoxysome] <-> NAD+ [cytosol]. Nad transport, glycosomal, no gene assigned.
- Ammonium [cytosol] <-> Ammonium [peroxisome/glyoxysome]. Ammonia peroxisomal transport, no gene assigned.
- Nervonyl coenzyme A [cytosol] <-> Nervonyl coenzyme A [peroxisome/glyoxysome]. Fatty acid intracellular transport, no gene assigned.
- Superoxide anion [cytosol] <-> Superoxide anion [peroxisome/glyoxysome]. Superoxide anion transport via diffusion (peroxisome), no gene assigned.
- O2 [cytosol] <-> O2 [peroxisome/glyoxysome]. O2 transport glycosome, no gene assigned.
- Octanoyl-CoA (n-C8:0CoA) [cytosol] <-> Octanoyl-CoA (n-C8:0CoA) [peroxisome/glyoxysome]. Fatty acid intracellular transport, no gene assigned.
- Octadecenoyl-CoA (n-C18:1CoA) [cytosol] <-> Octadecenoyl-CoA (n-C18:1CoA) [peroxisome/glyoxysome]. Fatty acid intracellular transport, no gene assigned.
- Oxalate [peroxisome/glyoxysome] -> Oxalate [cytosol]. Oxalate transport out of peroxisome, no gene assigned.
- Palmitoyl-CoA (n-C16:0CoA) [cytosol] <-> Palmitoyl-CoA (n-C16:0CoA) [peroxisome/glyoxysome]. Fatty acid intracellular transport, no gene assigned.
- Diphosphate [cytosol] <-> Diphosphate [peroxisome/glyoxysome]. Diphosphate transporter, peroxisome, no gene assigned.
- Pristanal c [peroxisome/glyoxysome] <-> Pristanal c [cytosol]. Pristanal peroxisomal transport, no gene assigned.
- Pristanoyl-CoA; 2,6,10,14-tetramethylpentadecanoyl-CoA [peroxisome/glyoxysome] <-> Pristanoyl-CoA; 2,6,10,14-tetramethylpentadecanoyl-CoA [cytosol]. Pristcoa peroxisomal transport, no gene assigned.
- Pristanic acid [peroxisome/glyoxysome] <-> Pristanic acid [cytosol]. Prist peroxisomal transport, no gene assigned.
- Phosphate [cytosol] <-> Phosphate [peroxisome/glyoxysome]. Phosphate transporter, peroxisome, no gene assigned.
- Rtotal c [cytosol] <-> Rtotal c [peroxisome/glyoxysome]. Fatty acid intracellular transport, no gene assigned.
- Sarcosine [cytosol] -> Sarcosine [peroxisome/glyoxysome]. Sarcosine transport (peroxisomal), no gene assigned.
- Phytanoyl-CoA(4-) [cytosol] <-> Phytanoyl-CoA(4-) [peroxisome/glyoxysome]. Sterol carrier protein 2, encoded by Scp2.
- 4,8 dimethylnonanoyl-CoA [cytosol] <-> 4,8 dimethylnonanoyl-CoA [peroxisome/glyoxysome]. Sterol carrier protein 2, encoded by Scp2.
- L-Serine [cytosol] <-> L-Serine [peroxisome/glyoxysome]. L-serine transport, peroxisomal, no gene assigned.
- Stearoyl-CoA (n-C18:0CoA) [cytosol] <-> Stearoyl-CoA (n-C18:0CoA) [peroxisome/glyoxysome]. Fatty acid intracellular transport, no gene assigned.
- Succinate [cytosol] <-> Succinate [peroxisome/glyoxysome]. Succinate transporter, peroxisome, no gene assigned.
- Taurocholic acid [peroxisome/glyoxysome] <-> Taurocholic acid [cytosol]. Bile acid intracellular transport, no gene assigned.
- Taurochenodeoxycholate [peroxisome/glyoxysome] <-> Taurochenodeoxycholate [cytosol]. Bile acid intracellular transport, no gene assigned.
- Tetracosahexaenoyl coenzyme A [cytosol] <-> Tetracosahexaenoyl coenzyme A [peroxisome/glyoxysome]. Fatty acid intracellular transport, no gene assigned.
- Tetracosapentaenoyl coenzyme A, n-3 [cytosol] <-> Tetracosapentaenoyl coenzyme A, n-3 [peroxisome/glyoxysome]. Fatty acid intracellular transport, no gene assigned.
- Tetracosapentaenoyl coenzyme A, n-6 [cytosol] <-> Tetracosapentaenoyl coenzyme A, n-6 [peroxisome/glyoxysome]. Fatty acid intracellular transport, no gene assigned.
- Tetracosatetraenoyl coenzyme A [cytosol] <-> Tetracosatetraenoyl coenzyme A [peroxisome/glyoxysome]. Fatty acid intracellular transport, no gene assigned.
- 3alpha,7alpha,12alpha-Trihydroxy-5beta-cholestanoate [mitochondria] <-> 3alpha,7alpha,12alpha-Trihydroxy-5beta-cholestanoate [peroxisome/glyoxysome]. Lipid, flip-flop intracellular transport, no gene assigned.
- 2,3,4,5-Tetrahydropyridine-2-carboxylate [cytosol] <-> 2,3,4,5-Tetrahydropyridine-2-carboxylate [peroxisome/glyoxysome]. 2,3,4,5-Tetrahydropyridine-2-carboxylate transport, peroxisomal, no gene assigned.
- Timnodonyl coenzyme A [cytosol] <-> Timnodonyl coenzyme A [peroxisome/glyoxysome]. Fatty acid intracellular transport, no gene assigned.
- Urate [peroxisome/glyoxysome] -> Urate [cytosol]. Urate export from peroxisome, no gene assigned.
- Xanthine [cytosol] -> Xanthine [peroxisome/glyoxysome]. Xanthine diffusion in peroxisome, no gene assigned.
- ATP [endoplasmic reticulum] + 3alpha,7alpha-Dihydroxy-5beta-cholestanoyl-CoA [endoplasmic reticulum] + H2O [endoplasmic reticulum] -> ADP [endoplasmic reticulum] + 3alpha,7alpha-Dihydroxy-5beta-cholestanoyl-CoA [peroxisome/glyoxysome] + H+ [endoplasmic reticulum] + Phosphate [endoplasmic reticulum]. Postulated transport reaction, no gene assigned.
- ATP [endoplasmic reticulum] + 3alpha,7alpha,12alpha-Trihydroxy-5beta-cholestanoyl-CoA [endoplasmic reticulum] + H2O [endoplasmic reticulum] -> ADP [endoplasmic reticulum] + 3alpha,7alpha,12alpha-Trihydroxy-5beta-cholestanoyl-CoA [peroxisome/glyoxysome] + H+ [endoplasmic reticulum] + Phosphate [endoplasmic reticulum]. Postulated transport reaction, no gene assigned.
- Taurine [cytosol] -> Taurine [peroxisome/glyoxysome]. Neurotransmitter:Sodium Symporter (NSS) TCDB:2.A.22.3.3, no gene assigned.
- R Mevalonate [cytosol] <-> R Mevalonate [peroxisome/glyoxysome]. MCT 1 Transport reaction, no gene assigned.
- Chenodeoxycholoyl coenzyme a [peroxisome/glyoxysome] <-> Chenodeoxycholoyl coenzyme a [cytosol]. Postulated transport reaction, no gene assigned.
- Lanosterol [endoplasmic reticulum] -> Lanosterol [peroxisome/glyoxysome]. Postulated transport reaction, no gene assigned.
- Propanoyl-CoA [cytosol] <-> Propanoyl-CoA [peroxisome/glyoxysome]. Postulated transport reaction, no gene assigned.
- Dihydroxyacetone phosphate [cytosol] <-> Dihydroxyacetone phosphate [peroxisome/glyoxysome]. Free diffusion, no gene assigned.
- Arachidonic acid [cytosol] + ATP [cytosol] + H2O [cytosol] -> ADP [cytosol] + Arachidonic acid [peroxisome/glyoxysome] + H+ [cytosol] + Phosphate [cytosol]. ATP-binding Cassette (ABC) TCDB:3.A.1.203.3, no gene assigned.
- ATP [cytosol] + H2O [cytosol] + Hexadecanoate (n-C16:0) [cytosol] -> ADP [cytosol] + H+ [cytosol] + Hexadecanoate (n-C16:0) [peroxisome/glyoxysome] + Phosphate [cytosol]. ATP-binding Cassette (ABC) TCDB:3.A.1.203.3, no gene assigned.
- ATP [cytosol] + H2O [cytosol] + Propanoyl-CoA [cytosol] -> ADP [cytosol] + H+ [cytosol] + Phosphate [cytosol] + Propanoyl-CoA [peroxisome/glyoxysome]. ATP-binding Cassette (ABC) TCDB:3.A.1.203.3, no gene assigned.
- ATP [cytosol] + H2O [cytosol] + Linoleic coenzyme A [cytosol] -> ADP [cytosol] + H+ [cytosol] + Linoleic coenzyme A [peroxisome/glyoxysome] + Phosphate [cytosol]. ATP-binding Cassette (ABC) TCDB:3.A.1.203.3, no gene assigned.
- C20:4-CoA [cytosol] + ATP [cytosol] + H2O [cytosol] -> ADP [cytosol] + C20:4-CoA [peroxisome/glyoxysome] + H+ [cytosol] + Phosphate [cytosol]. ATP-binding Cassette (ABC) TCDB:3.A.1.203.3, no gene assigned.
- ATP [cytosol] + H2O [cytosol] + 3alpha,7alpha,12alpha-Trihydroxy-5beta-cholestanoate [cytosol] -> ADP [cytosol] + H+ [cytosol] + Phosphate [cytosol] + 3alpha,7alpha,12alpha-Trihydroxy-5beta-cholestanoate [peroxisome/glyoxysome]. ATP-binding Cassette (ABC) TCDB:3.A.1.203.1, no gene assigned.
- ATP [cytosol] + 3alpha,7alpha-Dihydroxy-5beta-cholestanate [cytosol] + H2O [cytosol] -> ADP [cytosol] + 3alpha,7alpha-Dihydroxy-5beta-cholestanate [peroxisome/glyoxysome] + H+ [cytosol] + Phosphate [cytosol]. ATP-binding Cassette (ABC) TCDB:3.A.1.203.1, no gene assigned.
- L-Carnitine [cytosol] + Propionyl-carnitine [peroxisome/glyoxysome] -> L-Carnitine [peroxisome/glyoxysome] + Propionyl-carnitine [cytosol]. Carnitine-propcarnitine carrier, peroxisomal, no gene assigned.
- L-Carnitine [cytosol] <-> L-Carnitine [peroxisome/glyoxysome]. Carnitine transport into peroxsiome, no gene assigned.
- Malonyl-Carnitin [cytosol] + L-Carnitine [peroxisome/glyoxysome] -> Malonyl-Carnitin [peroxisome/glyoxysome] + L-Carnitine [cytosol]. Facilitated diffusion, no gene assigned.
- O Acetylcarnitine [peroxisome/glyoxysome] + L-Carnitine [cytosol] -> O Acetylcarnitine [cytosol] + L-Carnitine [peroxisome/glyoxysome]. Carnitine acetylcarnitine carrier  peroxisomal, no gene assigned.
- L-Carnitine [cytosol] + L-Palmitoylcarnitine [peroxisome/glyoxysome] <-> L-Carnitine [peroxisome/glyoxysome] + L-Palmitoylcarnitine [cytosol]. Facilitated diffusion, no gene assigned.
- L-Carnitine [cytosol] + Linoleyl carnitine [peroxisome/glyoxysome] -> L-Carnitine [peroxisome/glyoxysome] + Linoleyl carnitine [cytosol]. Facilitated diffusion, no gene assigned.
- C20:4 carnitine [endoplasmic reticulum] + L-Carnitine [cytosol] <-> C20:4 carnitine [cytosol] + L-Carnitine [endoplasmic reticulum]. Facilitated diffusion, no gene assigned.
- Octanoyl carnitine [peroxisome/glyoxysome] + L-Carnitine [cytosol] -> Octanoyl carnitine [cytosol] + L-Carnitine [peroxisome/glyoxysome]. COT Facilitated diffusion, no gene assigned.
- Choloyl-CoA(4-) [peroxisome/glyoxysome] <-> Choloyl-CoA(4-) [cytosol]. Postulated transport reaction, no gene assigned.
- ATP [cytosol] + Choloyl-CoA(4-) [cytosol] + H2O [cytosol] -> ADP [cytosol] + Choloyl-CoA(4-) [peroxisome/glyoxysome] + H+ [cytosol] + Phosphate [cytosol]. ATP-binding Cassette (ABC) TCDB:3.A.1.203.3, no gene assigned.